Relations of Homo sapiens HIBCH in Recon X, through Pathway Commons
The pairs below are inferred automatically from reactions and complexes. Any citations are for those, not for the pair itself.

HIBCH catalyses a step that follows the step catalysed by ADA [PMID 3888072, 12381379, 15016824]; AKR1A1 [PMID 3888072, 12009299, 12669231]; AKR1B1 [PMID 3888072, 12009299, 12669231]; ALDH1A3 [PMID 3888072, 5498429]; ALDH3A1 [PMID 3888072, 5498429]; ALDH3B1 [PMID 3888072, 5498429]; ALDH3B2 [PMID 3888072, 5498429]; AMPD1 [PMID 1400401, 2345176, 3888072]; AMPD2 [PMID 1400401, 2345176, 3888072]; AMPD3 [PMID 1400401, 2345176, 3888072]; AMT [PMID 3888072, 15355973]; AOC1 [PMID 2051998, 3111885, 3888072, 8920635, 9119395, 9131641 and 8 more]; AOC2 [PMID 3888072, 4156831, 8255365, 8920635, 9653080, 9924972 and 6 more]; AOC3 [PMID 2051998, 3111885, 3888072, 4156831, 7040832, 8255365 and 17 more]; ASNS [PMID 1968061, 2564390, 2886907]; ASRGL1 [PMID 3888072, 11984834]; BCAT1 [PMID 1968061, 6933702, 9165094]; CAD [PMID 1968061]; CDA [PMID 3888072, 7923172, 8001985, 8422236, 14744791, 15087440]; COASY [PMID 175068, 2893372, 3886433, 3888072, 4347313, 7248316 and 1 more]; CTH [PMID 3888072, 6461656, 10727430, 15189131]; CTPS2 [PMID 1968061]; DCTD [PMID 3888072, 7642519, 7685356]; DLD [PMID 3888072, 15355973]; FTCD [PMID 1968061, 3888072, 12815595, 14697341].
HIBCH catalyses a step that follows the step catalysed by GCSH [PMID 3888072, 15355973]; GDA [PMID 3888072, 10075721]; GFPT1 [PMID 1460020, 1968061, 10198162, 11842094]; GFPT2 [PMID 1460020, 1968061, 10198162, 11842094]; GLDC [PMID 3888072, 15355973]; GLUD2 [PMID 3368458, 3888072, 12324473]; GMPR [PMID 3888072, 8188226, 12009299]; GMPR2 [PMID 3888072, 8188226, 12009299]; GMPS [PMID 1968061]; GNPDA1 [PMID 3888072, 9714720]; GNPDA2 [PMID 3888072, 9714720]; GOT1 [PMID 1968061, 2225456, 3346220, 6930651, 7113743, 13948827 and 1 more]; GPT [PMID 1968061, 11863375]; GPT2 [PMID 1968061, 11863375]; HACD1 [PMID 1968061, 8602861, 8661012, 10395894, 10721716, 15489334]; HACD2 [PMID 1968061, 8602861, 8661012, 10395894, 10721716, 15489334]; HAL [PMID 3888072, 8530107]; HMBS [PMID 2875434, 3888072]; IDH1 [PMID 319948, 894284, 3003502, 3888072, 4436326, 5114531]; IDH2 [PMID 319948, 894284, 3003502, 3888072, 4436326, 5114531]; KYAT1 [PMID 1968061, 8908429, 10559215, 10756023, 13357462, 15016471]; MAN1C1 [PMID 319948, 894284, 3003502, 3888072, 4436326, 5114531]; MAOA [PMID 3888072, 4156831, 8255365, 8920635, 9653080, 9924972 and 6 more]; MAOB [PMID 3888072, 4156831, 8255365, 8920635, 9653080, 9924972 and 6 more]; NADSYN1 [PMID 1968061].
HIBCH catalyses a step that follows the step catalysed by NME1 [PMID 1968061, 3511062]; NME1-NME2 [PMID 1968061, 3511062]; NME2 [PMID 1968061, 3511062]; NME3 [PMID 1968061, 3511062]; NME4 [PMID 1968061, 3511062]; NME5 [PMID 1968061, 3511062]; NME6 [PMID 1968061, 3511062]; NME7 [PMID 1968061, 3511062]; OPLAH [PMID 1968061, 9751079]; PKLR [PMID 1968061, 3511062]; PKM [PMID 1968061, 3511062]; PNPO [PMID 3888072, 6380540]; PPAT [PMID 1968061, 8106516, 8380692, 9108165]; RHBG [PMID 1417776, 3888072, 8595899, 10444453, 11024028, 12920597 and 2 more]; SDS [PMID 3888072, 12361482]; SLC12A1 [PMID 3888072, 7629105, 8640224, 10617769, 12657561, 12739168]; SLC12A4 [PMID 3888072, 8663127, 10187864, 10347194, 10600773, 12657561 and 1 more]; SLC12A6 [PMID 3888072, 8663127, 10187864, 10347194, 10600773, 12657561 and 1 more]; SLC12A7 [PMID 3888072, 8663127, 10187864, 10347194, 10600773, 12657561 and 1 more]; SLC1A1 [PMID 1968061, 14530974]; SLC1A2 [PMID 1968061, 14530974]; SLC1A4 [PMID 1968061, 11824937, 14502423]; SLC1A6 [PMID 1968061, 14530974]; SLC1A7 [PMID 1968061, 14530974]; SLC24A2 [PMID 3888072, 9478004, 10484410, 10662833, 11294880, 12379639 and 1 more].
HIBCH catalyses a step that follows the step catalysed by SLC25A12 [PMID 1968061, 14598172]; SLC25A13 [PMID 1968061, 14598172]; SLC25A18 [PMID 1968061, 14598172]; SLC25A20 [PMID 1968061, 10823827]; SLC25A22 [PMID 1968061, 14598172]; SLC9A1 [PMID 2536298, 2581505, 3888072, 7631746, 8199403, 8595899 and 2 more]; SLC9A2 [PMID 2536298, 2581505, 3888072, 7631746, 8199403, 8595899 and 2 more]; SLC9A3 [PMID 2536298, 2581505, 3888072, 7631746, 8199403, 8595899 and 2 more]; SLCO1B1 [PMID 1968061, 9334206, 10358072, 12507753].
HIBCH catalyses a step that precedes the step catalysed by AACS [PMID 8824301, 10843999, 12623130, 13457352]; ACAT2 [PMID 8824301, 13457352, 15733928]; ACLY [PMID 2295639, 8824301, 13457352, 22718913]; ACOT12 [PMID 238571, 2901103, 8824301, 10843999, 14086739]; ACOT6 [PMID 8824301, 9153233, 10092594, 10578051, 10817395, 10944470 and 5 more]; ACP2 [PMID 3741411, 6884990, 8824301, 10884298, 12239217, 12543708 and 1 more]; ACP3 [PMID 3741411, 6884990, 8824301, 10884298, 12239217, 12543708 and 1 more]; ACP5 [PMID 3741411, 6884990, 8824301, 10884298, 12239217, 12543708 and 1 more]; ACP6 [PMID 3741411, 6884990, 8824301, 10884298, 12239217, 12543708 and 1 more]; ACSBG2 [PMID 8824301, 13457352, 16868315, 17762044]; ACSL1 [PMID 1531127, 8824301, 10548543, 13457352, 15292367]; ACSL3 [PMID 1531127, 8824301, 13457352, 15292367]; ACSL4 [PMID 8824301, 15292367]; ACSL5 [PMID 1531127, 8824301]; ACSS2 [PMID 8824301, 10843999, 12623130, 13457352]; AKR1A1 [PMID 3888072, 12009299, 12669231]; AKR1B1 [PMID 3888072, 12009299, 12669231]; ALDH1A3 [PMID 6884990, 8824301, 12810727]; ALDH3A1 [PMID 6884990, 8824301, 12810727, 13457352]; ALDH3B1 [PMID 6884990, 8824301, 12810727, 13457352]; ALDH3B2 [PMID 6884990, 8824301, 12810727, 13457352]; ALPG [PMID 3741411, 6884990, 8824301, 10884298, 12239217, 12543708 and 1 more]; ALPI [PMID 3741411, 6884990, 8824301, 10884298, 12239217, 12543708 and 1 more]; ALPL [PMID 3741411, 6884990, 8824301, 10884298, 12239217, 12543708 and 1 more]; ALPP [PMID 3741411, 6884990, 8824301, 10884298, 12239217, 12543708 and 1 more].
HIBCH catalyses a step that precedes the step catalysed by BAAT [PMID 8824301, 9153233, 10092594, 10578051, 10817395, 10884298 and 7 more]; BCAT1 [PMID 1968061, 6933702, 9165094]; CHAT [PMID 8824301, 10861222]; COASY [PMID 175068, 2893372, 3886433, 3888072, 4347313, 7248316 and 1 more]; CPS1 [PMID 3888072, 10347186, 12853138]; CPT1A [PMID 44, 3955080, 7551818, 7977144, 8214594, 8491807 and 31 more]; CPT1B [PMID 44, 3955080, 7551818, 7977144, 8214594, 8491807 and 31 more]; CPT1C [PMID 44, 3955080, 7551818, 7977144, 8214594, 8491807 and 30 more]; CPT2 [PMID 44, 1528846, 3955080, 7551818, 7711730, 7977144 and 32 more]; CTPS1 [PMID 3888072]; DCTD [PMID 3888072, 7642519, 7685356]; ENPP1 [PMID 3741411, 6884990, 8824301, 10884298, 12239217, 12543708 and 1 more]; FASN [PMID 8824301, 11756679, 15507492]; FPGS [PMID 1968061, 10777604]; GAD1 [PMID 1924293, 1968061, 8088791]; GAD2 [PMID 1924293, 1968061, 8088791]; GCLC [PMID 1968061]; GCLM [PMID 1968061]; GLUD2 [PMID 3368458, 3888072, 12324473]; GLUL [PMID 1968061, 3888072]; GLYCTK [PMID 4561013, 8824301, 12815048]; GOT1 [PMID 1968061, 2225456, 3346220, 6930651, 7113743, 15189131]; GPD2 [PMID 1924964, 2009071, 2884217, 7341659, 8824301, 10843999]; GPT [PMID 1968061, 11863375]; GPT2 [PMID 1968061, 11863375].
HIBCH catalyses a step that precedes the step catalysed by IDH1 [PMID 1735445, 1988962, 2355017, 6361812, 7892212, 8824301]; IDH2 [PMID 1735445, 1988962, 2355017, 6361812, 7892212, 8824301]; KYAT1 [PMID 1968061, 8908429, 10559215, 10756023]; LEFTY1 [PMID 438652, 6173037, 8824301, 10749848, 10884298, 15026425]; LGSN [PMID 1968061, 3888072]; NME1 [PMID 1968061, 3511062]; NME1-NME2 [PMID 1968061, 3511062]; NME2 [PMID 1968061, 3511062]; NME3 [PMID 1968061, 3511062]; NME4 [PMID 1968061, 3511062]; NME5 [PMID 1968061, 3511062]; NME6 [PMID 1968061, 3511062]; NME7 [PMID 1968061, 3511062]; NUDT12 [PMID 3741411, 6884990, 8824301, 10884298, 12239217, 12543708 and 1 more]; PKLR [PMID 1968061, 3511062]; PKM [PMID 1968061, 3511062]; PNPO [PMID 3888072, 6380540]; PSAT1 [PMID 1968061, 12633500]; PYCR1 [PMID 438652, 6173037, 8824301, 10749848, 10884298, 15026425]; PYCR2 [PMID 438652, 6173037, 8824301, 10749848, 10884298, 15026425]; PYCR3 [PMID 438652, 6173037, 8824301, 10749848, 10884298, 15026425]; RHBG [PMID 1417776, 3888072, 8595899, 10444453, 11024028, 12920597 and 2 more]; SLC12A1 [PMID 3888072, 7629105, 8640224, 10617769, 12657561, 12739168]; SLC12A4 [PMID 3888072, 8663127, 10187864, 10347194, 10600773, 12657561 and 1 more]; SLC12A6 [PMID 3888072, 8663127, 10187864, 10347194, 10600773, 12657561 and 1 more].
HIBCH catalyses a step that precedes the step catalysed by SLC12A7 [PMID 3888072, 8663127, 10187864, 10347194, 10600773, 12657561 and 1 more]; SLC17A6 [PMID 1968061, 11432869, 12811560, 15383652]; SLC17A7 [PMID 1968061, 11432869, 12811560, 15383652]; SLC17A8 [PMID 1968061, 11432869, 12811560, 15383652]; SLC24A2 [PMID 3888072, 9478004, 10484410, 10662833, 11294880, 12379639 and 1 more]; SLC25A12 [PMID 1968061, 14598172]; SLC25A13 [PMID 1968061, 14598172]; SLC25A16 [PMID 8824301, 14598172]; SLC25A18 [PMID 1968061, 14598172]; SLC25A22 [PMID 1968061, 14598172]; SLC27A2 [PMID 8824301, 10198260, 11591435, 13457352, 16357361, 16868315 and 3 more]; SLC27A3 [PMID 8824301, 15469937, 16357361, 16868315, 17495600, 17762044 and 1 more]; SLC27A4 [PMID 9, 2009, 8824301, 10518211, 12856180, 13457352 and 6 more]; SLC27A5 [PMID 8824301, 13457352, 16357361, 16868315, 17495600, 17901542]; SLC27A6 [PMID 8824301, 16357361, 16868315, 17495600, 17901542]; SLC3A2 [PMID 1968061, 14770310]; SLC7A11 [PMID 1968061, 14770310]; SLC9A1 [PMID 2536298, 2581505, 3888072, 7631746, 8199403, 8595899 and 2 more]; SLC9A2 [PMID 2536298, 2581505, 3888072, 7631746, 8199403, 8595899 and 2 more]; SLC9A3 [PMID 2536298, 2581505, 3888072, 7631746, 8199403, 8595899 and 2 more]; SLCO1B1 [PMID 1968061, 9334206, 10358072, 12507753].
HIBCH controls consumption of 3-hydroxypropanoyl-CoA(4-) [PMID 8824301]; L-glutamate(1-) [PMID 1968061]; leukotriene C4(2-) [PMID 1968061]; leukotriene D4 [PMID 1968061].
HIBCH controls production of 3-hydroxypropionate [PMID 8824301]; L-glutamate(1-) [PMID 1968061]; coenzyme A(4-) [PMID 8824301, 13457352]; leukotriene C4(2-) [PMID 1968061]; leukotriene D4 [PMID 1968061].
HIBCH controls transport of the chemical ammonium [PMID 3888072].